MNXR154045: Transport of 4- (Trimethylammonio)Butanoate, Sodium Symport

Reaction: Na(+) (MNXM27) [side 1] + 4-(trimethylamino)butanoate (MNXM738927) [side 1] = Na(+) (MNXM27) [side 2] + 4-(trimethylamino)butanoate (MNXM738927) [side 2]
Mass and charge balanced. Transport between compartments.
Compounds:
- Na(+) (MNXM27; chebi:29101), Na, charge 1, SMILES [Na+]
- 4-(trimethylamino)butanoate (MNXM738927; chebi:16244), C7H15NO2, charge 0, SMILES C[N+](C)(C)CCCC(=O)[O-]

The same reaction in each source database:
- BiGG 4TMEABUTNt1 (Transport of 4- (Trimethylammonio)Butanoate, Sodium Symport): Sodium [extracellular] + 4-Trimethylammoniobutanoate [extracellular] = Sodium [cytosol] + 4-Trimethylammoniobutanoate [cytosol]
- VMH 4TMEABUTNt1: Sodium [cytosol] + 4-(trimethylammonio)butanoate [cytosol] => Sodium [extracellular] + 4-(trimethylammonio)butanoate [extracellular]
